MNXR187972: reaction in the MetaNetX namespace

Reaction: CDP + 2 H(+) + Reduced-NrdH-Proteins = dCDP + Oxidized-NrdH-Proteins + H2O
Mass and charge balanced.
Compounds:
- CDP (MNXM1102191; chebi:58069), C9H12N3O11P2, charge -3, SMILES NC1=NC(=O)N([C@@H]2O[C@H](COP(=O)([O-])OP(=O)([O-])[O-])[C@@H](O)[C@H]2O)C=C1
- H(+) (MNXM1; mnx:PROTON), H, charge 1, SMILES [H+]
- Reduced-NrdH-Proteins (MNXM738117; seedM:cpd28071), C10H14N5O4S2*4, charge -1, SMILES [*]NC(=O)C(C[S-])NC(=O)C([*])NC(=O)C([*])NC(=O)C(C[S-])[NH2+][*]
- dCDP (MNXM411; chebi:58593), C9H12N3O10P2, charge -3, SMILES NC1=NC(=O)N([C@H]2C[C@H](O)[C@@H](COP(=O)([O-])OP(=O)([O-])[O-])O2)C=C1
- Oxidized-NrdH-Proteins (MNXM733041; seedM:cpd27745), C10H14N5O4S2*4, charge 1, SMILES [*]NC(=O)C1CSSCC([NH2+][*])C(=O)NC([*])C(=O)NC([*])C(=O)N1
- H2O (WATER; mnx:WATER), H2O, charge 0, SMILES [H]O[H]

The same reaction in each source database:
- ModelSEED rxn48388: H2O + dCDP + Oxidized-NrdH-Proteins = CDP + Reduced-NrdH-Proteins
